ID1 (inhibitor of DNA binding 1)
Homo sapiens, CollecTRI

Content: signed transcription factor to target gene interactions collected from curated and text-mined resources

Activated targets (9):
- TNF (tumor necrosis factor): CytReg, GEREDB; PMID 17012234
- ITGA4 (integrin subunit alpha 4): GEREDB; PMID 20796276
- IFNG (interferon gamma): CytReg, GEREDB; PMID 17012234
- VEGFA (vascular endothelial growth factor A): ExTRI, GEREDB; PMID 17145808, 17426247, 23657791
- AURKA (aurora kinase A): ExTRI, GEREDB; PMID 18353975
- CTNNB1 (catenin beta 1): GEREDB; PMID 19079342
- CCND1 (cyclin D1): ExTRI, NTNU curated; PMID 19079342
- CDKN1A (cyclin dependent kinase inhibitor 1A): ExTRI, TFactS; PMID 10728702, 17639499, 18092003, 19217708, 20191379, 20388787, 20484992, 22564737, 23342268, 9315646
- BRCA1 (BRCA1 DNA repair associated): ExTRI, NTNU curated; PMID 18160048

Repressed targets (13):
- CDH1 (cadherin 1): ExTRI, GEREDB; PMID 16007183, 17202424, 17639499, 23555842
- CDKN2A (cyclin dependent kinase inhibitor 2A): ExTRI, GEREDB, NTNU curated, TFactS; PMID 11234019, 11427735, 11507043, 15064751, 15138269, 17565736, 17639499, 18240291, 19567783, 20484992, 21933340, 22025288 and 2 more
- ALPL (alkaline phosphatase, biomineralization associated): NTNU curated; PMID 18287524
- TGFB1 (transforming growth factor beta 1): ExTRI, NTNU curated; PMID 18583319
- CTSK (cathepsin K): ExTRI, NTNU curated; PMID 19956687
- TF (transferrin): ExTRI, NTNU curated; PMID 11316735
- RORC (RAR related orphan receptor C): TFactS; PMID 18489764
- CKM (creatine kinase, M-type): ExTRI, GEREDB; PMID 9235903
- FOS (Fos proto-oncogene, AP-1 transcription factor subunit): ExTRI, NTNU curated; PMID 10319327
- THBS1 (thrombospondin 1): ExTRI, GEREDB, TFactS; PMID 12498716, 19710505
- ZNF148 (zinc finger protein 148): TRRUST; PMID 21606196
- BGLAP (bone gamma-carboxyglutamate protein): ExTRI, NTNU curated; PMID 18287524, 8045940
- TJP1 (tight junction protein 1): GEREDB; PMID 17202424

Targets with no sign in the literature, counted as activated by default (57):
- MYOG (myogenin): ExTRI; PMID 16901893
- SHBG (sex hormone binding globulin): ExTRI; PMID 15112319
- SKP2 (S-phase kinase associated protein 2): ExTRI; PMID 24177224
- PSEN1 (presenilin 1): ExTRI; PMID 19920078
- BMP4 (bone morphogenetic protein 4): ExTRI; PMID 20970407, 21996749
- FGFR1 (fibroblast growth factor receptor 1): ExTRI; PMID 16557594, 21876767
- CCND3 (cyclin D3): ExTRI; PMID 18160048
- TAL1 (TAL bHLH transcription factor 1, erythroid differentiation factor): ExTRI; PMID 8760303
- CD79A (CD79a molecule): ExTRI; PMID 12446773, 18641300
- PSMD4 (proteasome 26S subunit ubiquitin receptor, non-ATPase 4): ExTRI; PMID 9235903
- ESR2 (estrogen receptor 2): ExTRI; PMID 19217708
- MPZ (myelin protein zero): ExTRI; PMID 10656257
- FGF2 (fibroblast growth factor 2): ExTRI; PMID 19477940
- ID3 (inhibitor of DNA binding 3): ExTRI; PMID 21156287, 22564737
- FSHB (follicle stimulating hormone subunit beta): ExTRI; PMID 19423764
- CDK6 (cyclin dependent kinase 6): ExTRI; PMID 20682794
- TCF3 (transcription factor 3): ExTRI; PMID 20191379
- STAT5A (signal transducer and activator of transcription 5A): ExTRI; PMID 12574125
- PCGF2 (polycomb group ring finger 2): GEREDB; PMID 20697353
- HGF (hepatocyte growth factor): ExTRI; PMID 19567783, 24177224
- ME3 (malic enzyme 3): ExTRI; PMID 21876767
- DELEC1 (deleted in esophageal cancer 1): ExTRI; PMID 18556654
- FASN (fatty acid synthase): ExTRI, NTNU curated; PMID 10585876
- BMI1 (BMI1 proto-oncogene, polycomb ring finger): GEREDB; PMID 20697353
- KRT9 (keratin 9): ExTRI; PMID 21876767
- PTGS2 (prostaglandin-endoperoxide synthase 2): ExTRI, NTNU curated; PMID 23657791
- PCSK1 (proprotein convertase subtilisin/kexin type 1): ExTRI; PMID 22564737
- PDLIM7 (PDZ and LIM domain 7): ExTRI; PMID 20565867
- ADD1 (adducin 1): ExTRI; PMID 10585876
- EPOR (erythropoietin receptor): ExTRI; PMID 7629100
- INHBA (inhibin subunit beta A): ExTRI; PMID 16288215
- POSTN (periostin): ExTRI; PMID 18261719
- GHRHR (growth hormone releasing hormone receptor): ExTRI; PMID 11840324
- CDKN1B (cyclin dependent kinase inhibitor 1B): ExTRI; PMID 19079342, 20191379, 23342268
- ID2 (inhibitor of DNA binding 2): ExTRI, GEREDB; PMID 19896442, 9779825
- CD44 (CD44 molecule (IN blood group)): ExTRI; PMID 21156287
- KLK3 (kallikrein related peptidase 3): ExTRI; PMID 14688027
- ID1 (inhibitor of DNA binding 1): ExTRI; PMID 10656257, 10728695, 12296825, 12718878, 16123120, 17490644, 17565736, 18211287, 18842581, 20081865, 20388787, 20674581 and 7 more
- POMC (proopiomelanocortin): ExTRI; PMID 8455616
- MMP9 (matrix metallopeptidase 9): GEREDB; PMID 16618731
- SERPINE1 (serpin family E member 1): GEREDB; PMID 17579118
- TGFB1I1 (transforming growth factor beta 1 induced transcript 1): ExTRI; PMID 21996749
- PTEN (phosphatase and tensin homolog): ExTRI; PMID 19079342
- ASCL1 (achaete-scute family bHLH transcription factor 1): ExTRI; PMID 15318167
- RUNX2 (RUNX family transcription factor 2): ExTRI, NTNU curated; PMID 22821892
- PIK3R1 (phosphoinositide-3-kinase regulatory subunit 1): ExTRI; PMID 12000752
- MYC (MYC proto-oncogene, bHLH transcription factor): GEREDB; PMID 20697353
- TNFSF11 (TNF superfamily member 11): ExTRI; PMID 16322470
- AHSG (alpha 2-HS glycoprotein): ExTRI; PMID 17889958
- FSHR (follicle stimulating hormone receptor): ExTRI; PMID 8969191
- TP53 (tumor protein p53): ExTRI, GEREDB; PMID 16557594, 18556654, 19079342
- DTX1 (deltex E3 ubiquitin ligase 1): ExTRI; PMID 19564409
- EGFR (epidermal growth factor receptor): ExTRI; PMID 14688027, 15599381, 16525633
- hsa-miR-381-3p: ExTRI; PMID 22592211
- MAPK1 (mitogen-activated protein kinase 1): ExTRI; PMID 19567783
- CDKN2B (cyclin dependent kinase inhibitor 2B): ExTRI; PMID 10728702, 11427735, 11507043
- MMP2 (matrix metallopeptidase 2): ExTRI; PMID 21467165
